Bile acid and bile salt metabolism

Organism: Homo sapiens
Source: Reactome R-HSA-194068; GO: bile acid metabolic process (GO:0008206)

In a healthy adult human, about 500 mg of cholesterol is converted to bile salts daily. Newly synthesized bile salts are secreted into the bile and released into the small intestine where they emulsify dietary fats (Russell 2003). About 95% of the bile salts in the intestine are recovered and returned to the liver (Kullak-Ublick et al. 2004; Trauner and Boyer 2002). The major pathway for bile salt synthesis in the liver begins with the conversion of cholesterol to 7alpha-hydroxycholesterol. Bile salt synthesis can also begin with the synthesis of an oxysterol - 24-hydroxycholesterol or 27-hydroxycholesterol. In the body, the initial steps of these two pathways occur in extrahepatic tissues, generating intermediates that are transported to the liver and converted to bile salts via the 7alpha-hydroxycholesterol pathway. These extrahepatic pathways contribute little to the total synthesis of bile salts, but are thought to play important roles in extrahepatic cholesterol homeostasis (Javitt 2002).
Evidence (PubMed): 11969205, 12543708, 14699511, 12663868

Parent pathway: Metabolism of steroids
Contains the pathways:
- Synthesis of bile acids and bile salts
- Recycling of bile acids and salts

Members (sub-pathways included) (44): ABCB11, ABCC3, ACOT8, ACOX2, AKR1C1, AKR1C2, AKR1C3, AKR1C4, AKR1D1, ALB, AMACR, BAAT, CH25H, CYP27A1, CYP39A1, CYP46A1, CYP7A1, CYP7B1, CYP8B1, FABP6, HSD17B4, HSD3B7, NCOA1, NCOA2, NR1H4, OSBP, OSBPL1A, OSBPL2, OSBPL3, OSBPL6, OSBPL7, OSBPL9, RXRA, SCP2, SLC10A1, SLC10A2, SLC27A2, SLC27A5, SLC51A, SLC51B, SLCO1A2, SLCO1B1, SLCO1B3, STARD5